Reaction: H2O + Doripenem <-> Substituted beta-amino acid (SABIO-RK)
MetaNetX Reaction: MNXR130867

Escherichia coli: beta-lactamase (EC 3.5.2.6), blaCTX-M-14 (Q9L5C7). Source: Biochemical characterisation of the CTX-M-14 beta-lactamase (PMID 17207608).
  Doripenem + H2O => Substituted beta-amino acid; rate law Michaelis-Menten; recombinant; pH 7, 30 °C; Km(Doripenem) 0.00015 ± 8e-06 M, kcat/Km(Doripenem) 300 ± 20 M^-1 s^-1, kcat 0.04 ± 0.003 s^-1